IRF8 (interferon regulatory factor 8)
Homo sapiens, HTRIdb

Content: experimentally verified transcription factor binding to human genes, grouped by technique and paper

Electrophoretic Mobility Shift Assay, PMID 19103645 (1):
- IGF1 (insulin like growth factor 1)

Electrophoretic Mobility Shift Assay, PMID 9593745 (1):
- CYBB (cytochrome b-245 beta chain)
